Caption: Role of SPP-1 in biosynthesis and trafficking of sphingolipids and apoptosis. Scheme depicting the bioactive intermediates of sphingolipid biosynthesis. In brief, dihydroceramide and ceramide biosynthesis takes place at the cytosolic surface of the ER. In the membrane recycling/salvage pathway, sphingosine produced from sphingolipids in the lysosome is phosphorylated in the cytosol to S1P and dephosphorylated in the ER by SPP-1, where it is reutilized for synthesis of ceramide. Dihydroceramide and ceramide are transported to the cis-Golgi by vesicular transport, and nonvesicular transport to the TGN where they are converted to sphingomyelin and glucosylceramides. See text for more information.
Paper: Sphingosine-1-phosphate phosphohydrolase in regulation of sphingolipid metabolism and apoptosis. Hervé Le Stunff, et al. J Cell Biol. 2002 Sep 16;158(6):1039-1049. PMC2173216, Figure 11
Pathway figure: Role of SPP-1 in biosynthesis and trafficking of sphingolipids and apoptosis
